NiaR regulon
Clostridium bartlettii DSM 16795, RegPrecise 3

Biological process: NAD biosynthesis
Effector: Niacin
Regulator family: NiaR
Regulator locus tag: CLOBAR_00530
Regulog: NiaR - Clostridia-2
Regulator type: Transcription factor
Regulation mode: repressor
Size: 5 genes in 3 operons
Method: comparative genomics reconstruction; positions are relative to the first gene's start codon

Regulated operons:
Operon niaR
  Sites: TTTAAAAGTATTTACACGTGTA at -216 (score 5.5); TACACGTGTATTTACACTTGTA at -204 (score 6.4)
  niaR (CLOBAR_00530): NAD biosynthesis transcription regulator, HTH_11 family
Operon niaY
  Sites: TTTAAATGTAAATTTACATGTA at -89 (score 5.3); TTTACATGTAATTTCATTTGTA at -77 (score 5.5)
  niaY (CLOBAR_02625): Predicted nicotinate-regulated transporter NiaY
Operon nadA-nadB-nadC
  Sites: TACAAGTGTAAATACACGTGTA at -49 (score 6.4); TACACGTGTAAATACTTTTAAA at -37 (score 5.5)
  nadA (CLOBAR_00531): Quinolinate synthetase (EC 4.1.99.-)
  nadB (CLOBAR_00532): L-aspartate oxidase (EC 1.4.3.16)
  nadC (CLOBAR_00533): Quinolinate phosphoribosyltransferase [decarboxylating] (EC 2.4.2.19)
